Organism: Homo sapiens

Regulation collected from pathway and interaction resources:
- GAD1+SLC32A1 complex acts on [this complex] [CellChatDB, CellPhoneDB; PMID 23038269, 34417930]
- GAD1+SLC6A1 complex acts on [this complex] [CellChatDB, CellPhoneDB; PMID 23038269, 34417930]
- GAD1+SLC6A11 complex acts on [this complex] [CellChatDB, CellPhoneDB; PMID 23038269, 34417930]
- GAD1+SLC6A12 complex acts on [this complex] [CellChatDB, CellPhoneDB; PMID 23038269, 34417930]
- GAD1+SLC6A13 complex acts on [this complex] [CellChatDB, CellPhoneDB; PMID 23038269, 34417930]
- GAD1+SLC6A6 complex acts on [this complex] [CellChatDB, CellPhoneDB; PMID 23038269, 34417930]
- GAD1+SLC6A8 complex acts on [this complex] [CellChatDB, CellPhoneDB; PMID 23038269, 34417930]
- GAD2+SLC32A1 complex acts on [this complex] [CellChatDB, CellPhoneDB; PMID 23038269, 34417930]
- GAD2+SLC6A1 complex acts on [this complex] [CellChatDB, CellPhoneDB; PMID 23038269, 34417930]
- GAD2+SLC6A11 complex acts on [this complex] [CellChatDB, CellPhoneDB; PMID 23038269, 34417930]
- GAD2+SLC6A12 complex acts on [this complex] [CellChatDB, CellPhoneDB; PMID 23038269, 34417930]
- GAD2+SLC6A13 complex acts on [this complex] [CellChatDB, CellPhoneDB; PMID 23038269, 34417930]
- GAD2+SLC6A6 complex acts on [this complex] [CellChatDB, CellPhoneDB; PMID 23038269, 34417930]
- GAD2+SLC6A8 complex acts on [this complex] [CellChatDB, CellPhoneDB; PMID 23038269, 34417930]

Intercellular roles and location: cell surface, ion channel, plasma membrane, receptor, transmembrane, transporter

Target: GABRA6+GABRB3+GABRG2
Identifier: complex of P18507_P28472_Q16445